Chlorophyll biosynthesis (light-independent) in Physcomitrium patens (Spreading-leaved earth moss) (Physcomitrella patens)

Class: Porphyrin-containing compound metabolism

Member: Light-independent protochlorophyllide reductase subunit B, gene chlB, UniProt Q6YXN5, EC 1.3.7.7
  chlorophyllide a + oxidized 2[4Fe-4S]-[ferredoxin] + 2 ADP + 2 phosphate = protochlorophyllide a + reduced 2[4Fe-4S]-[ferredoxin] + 2 ATP + 2 H2O [RHEA:28202]
  Cofactors: [4Fe-4S] cluster
  Location: Plastid, chloroplast
  Function: Component of the dark-operative protochlorophyllide reductase (DPOR) that uses Mg-ATP and reduced ferredoxin to reduce ring D of protochlorophyllide (Pchlide) to form chlorophyllide a (Chlide). This reaction is light-independent. The NB-protein (ChlN-ChlB) is the catalytic component of the complex.
  Evidence for the pathway: by sequence model
Member: Light-independent protochlorophyllide reductase iron-sulfur ATP-binding protein, gene chlL, UniProt Q6YXQ7, EC 1.3.7.7
  chlorophyllide a + oxidized 2[4Fe-4S]-[ferredoxin] + 2 ADP + 2 phosphate = protochlorophyllide a + reduced 2[4Fe-4S]-[ferredoxin] + 2 ATP + 2 H2O [RHEA:28202]
  Cofactors: [4Fe-4S] cluster
  Location: Plastid, chloroplast
  Function: Component of the dark-operative protochlorophyllide reductase (DPOR) that uses Mg-ATP and reduced ferredoxin to reduce ring D of protochlorophyllide (Pchlide) to form chlorophyllide a (Chlide). This reaction is light-independent. The L component serves as a unique electron donor to the NB-component of the complex, and binds Mg-ATP.
  Evidence for the pathway: by sequence model
Member: Light-independent protochlorophyllide reductase subunit N, gene chlN, UniProt Q6YXP4, EC 1.3.7.7
  chlorophyllide a + oxidized 2[4Fe-4S]-[ferredoxin] + 2 ADP + 2 phosphate = protochlorophyllide a + reduced 2[4Fe-4S]-[ferredoxin] + 2 ATP + 2 H2O [RHEA:28202]
  Cofactors: [4Fe-4S] cluster
  Location: Plastid, chloroplast
  Evidence for the pathway: by sequence model
